A schematic representation of glucose (Glc) signaling wherein AtRH57 acts as a crucial player in the feedback inhibition of ABA accumulation within the sugar-mediated ABA signaling pathway during Arabidopsis seed germination and early seedling growth
AtRH57, a DEAD-box RNA helicase, is involved in feedback inhibition of glucose-mediated abscisic acid accumulation during seedling development and additively affects pre-ribosomal RNA processing with high glucose. Yi-Feng Hsu, et al. Plant J. 2014 Jan;77(1):119-135. PMC4350433, F8

A schematic representation of glucose (Glc) signaling wherein AtRH57 acts as a crucial player in the feedback inhibition of ABA accumulation within the sugar-mediated ABA signaling pathway during Arabidopsis seed germination and early seedling growth. HXK1, hexokinase1; ABA, abscisic acid; ABA biosynthesis genes: ABA2,ABA3, and AAO3; ABA signaling genes: ABI3,ABI4, and ABI5.

Possible Homo sapiens genes, matched automatically to the figure's text: ABI3
